Pathway figure: Defensive Mechanisms in Cucurbits against Melon Fly (Bactrocera cucurbitae) Infestation through Excessive Production of Defensive Enzymes and Antioxidants
Paper: Defensive Mechanisms in Cucurbits against Melon Fly (Bactrocera cucurbitae) Infestation through Excessive Production of Defensive Enzymes and Antioxidants. Madhusudana Somegowda, et al. Molecules. 2021 Nov;26(21):6345. PMC8588020, F8
Possible Drosophila melanogaster genes, matched automatically to the figure's text: pal, cad, Low, pod

Caption: The phenylpropanoid pathway is a hypothetical model for the upregulation and ROS enzymes in response to biotic stress induced by melon fly infection. * Resistance; ** Susceptible.
